Organism: Escherichia coli
Category: Protein Pathway / Gene Regulatory; Cellular Response

## Description
The nucleotide and deoxyribonucleotide operon is a polycistronic operon consisting of the genes DeoC, DeoA, DeoB and DeoD. This operon's transcription is activated by Fis DNA-binding transcriptional dual regulator binding to a -102 bp site off the promoter. This operon can also be activated by having CRP-cAMP DNA-binding transcriptional dual regulator binding either to -93.5 or -40.5. The repression of the operon's transcription can be controlled by multiple sites upsteam the promoter: - DeoR (DeoR DNA-binding transcriptional repressor) -887, -309, -8 for promoter deop2 and -609, -8, and 269 for promoter deop1 - CRP-cAMP DNA-binding transcriptional dual regulator binding at -93.5 for promoter deop2 - CytR (CytR DNA-binding transcriptional repressor) -87.5, -70.5, -61 for promoter deop2 -ModE-MoO42- DNA-binding transcriptional dual regulator -35 for promoter deop2

## Reactions
1. Cytidine + CytR (cytR) => HTH-type transcriptional repressor CytR (cytR)

## Proteins
HTH-type transcriptional repressor CytR (cytR, P0ACN7)

## Metabolites
Cytidine

## References
PMID 6780756, PMID 2667765, PMID 8626289, PMID 12667072, PMID 10347150, PMID 1715855, PMID 810659, PMID 3515317, PMID 8346018, PMID 9278503

Pathway: Operon: Nucleotide and Deoxyribonucleotide Catabolism Inactivation IV (SMP0002287, PW002355)